CDC27 (Homo sapiens): relations recorded in PhosphoSitePlus

CDC27 has its phosphorylation controlled by CDK1 [PMID 14657031, 16565220, 16964243, 18420821, 18669648, 19413330 and 17 more]; CSNK2A1 [PMID 21209074]; PLK1 [PMID 14657031, 16565220, 16964243, 18420821, 18669648, 19413330 and 17 more]; PRKAA2 [PMID 22137581, 22617229, 23186163].
CDC27 has its state changed by CDK1 [PMID 11859075, 14657031, 16565220, 16964243, 18420821, 18669648 and 18 more]; PLK1 [PMID 11859075, 14657031, 16565220, 16964243, 18420821, 18669648 and 18 more].